Left side:
- 1-tetradecanoyl-sn-glycero-3-phospho-(1'-sn-glycerol) [1-tetradecanoyl-sn-glycero-3-phospho-(1'-sn-glycerol)(1−)]: CHEBI:72826; formula C20H40O9P, charge -1; SMILES CCCCCCCCCCCCCC(=O)OC[C@@H](O)COP(=O)([O-])OC[C@@H](O)CO
- hexadecanoyl-CoA [palmitoyl-CoA(4−)]: CHEBI:57379; formula C37H62N7O17P3S, charge -4; SMILES CCCCCCCCCCCCCCCC(=O)SCCNC(=O)CCNC(=O)[C@H](O)C(C)(C)COP(=O)([O-])OP(=O)([O-])OC[C@H]1O[C@@H](n2cnc3c(N)ncnc32)[C@H](O)[C@@H]1OP(=O)([O-])[O-]
Right side:
- 1-tetradecanoyl-2-hexadecanoyl-sn-glycero-3-phospho-(1'-sn-glycerol) [2-hexadecanoyl-1-tetradecanoyl-sn-glycero-3-phospho-(1'-sn-glycerol)(1−)]: CHEBI:72830; formula C36H70O10P, charge -1; SMILES CCCCCCCCCCCCCCCC(=O)O[C@H](COC(=O)CCCCCCCCCCCCC)COP(=O)([O-])OC[C@@H](O)CO
- CoA [coenzyme A(4−)]: CHEBI:57287; formula C21H32N7O16P3S, charge -4; SMILES CC(C)(COP(=O)([O-])OP(=O)([O-])OC[C@H]1O[C@@H](n2cnc3c(N)ncnc32)[C@H](O)[C@@H]1OP(=O)([O-])[O-])[C@@H](O)C(=O)NCCC(=O)NCCS
Reaction SMILES (left to right): CCCCCCCCCCCCCC(=O)OC[C@@H](O)COP(=O)([O-])OC[C@@H](O)CO.CCCCCCCCCCCCCCCC(=O)SCCNC(=O)CCNC(=O)[C@H](O)C(C)(C)COP(=O)([O-])OP(=O)([O-])OC[C@H]1O[C@@H](N2C=NC3=C2N=CN=C3N)[C@H](O)[C@@H]1OP(=O)([O-])[O-]>>CCCCCCCCCCCCCCCC(=O)O[C@H](COC(=O)CCCCCCCCCCCCC)COP(=O)([O-])OC[C@@H](O)CO.CC(C)(COP(=O)([O-])OP(=O)([O-])OC[C@H]1O[C@@H](N2C=NC3=C2N=CN=C3N)[C@H](O)[C@@H]1OP(=O)([O-])[O-])[C@@H](O)C(=O)NCCC(=O)NCCS
Status: approved, chemically balanced.

Enzymes curated in Swiss-Prot (2 proteins, 2 organisms):
- Homo sapiens (Human): LPGAT1, Acyl-CoA:lysophosphatidylglycerol acyltransferase 1 (Q92604; physiological direction left-to-right; experimental; PMID:15485873)
- Mus musculus (Mouse): Lpgat1, Acyl-CoA:lysophosphatidylglycerol acyltransferase 1 (Q91YX5; physiological direction left-to-right; by similarity)

Literature: PMID:15485873

These participants make up RHEA:35855: 1-tetradecanoyl-sn-glycero-3-phospho-(1'-sn-glycerol) + hexadecanoyl-CoA = 1-tetradecanoyl-2-hexadecanoyl-sn-glycero-3-phospho-(1'-sn-glycerol) + CoA
Specific form of: 1-acyl-sn-glycero-3-phospho-(1'-sn-glycerol) + an acyl-CoA = a 1,2-diacyl-sn-glycero-3-phospho-(1'-sn-glycerol) + CoA (RHEA:33203)
